AGXT (Homo sapiens): relations recorded in Comparative Toxicogenomics Database
Gene-to-gene relations here were derived automatically, often by joining two papers through a shared chemical. They need not mean that one gene acts on the other.

AGXT has its expression controlled by PPARA [PMID 19710929].
AGXT is affected by 17beta-estradiol [PMID 20106945]; 2,3,7,8-tetrachlorodibenzodioxine [PMID 19770486, 20106945, 21632981]; 4-hydroxyphenyl retinamide [PMID 16671099]; CGP 52608 [PMID 28238834]; Copper [PMID 24690739]; Heliotrine [PMID 26100227]; N-Nitrosopyrrolidine [PMID 32234424]; O-methyleugenol [PMID 32234424]; Senkirkine [PMID 26100227]; Zinc deficiency [PMID 18356318]; aflatoxin B1 [PMID 19770486, 20106945, 21641981, 22100608, 27153756, 30157460]; benzo[a]pyrene [PMID 20106945, 21632981, 26238291, 27901495, 32234424]; birabresib [PMID 35486664]; bisphenol A [PMID 30903817]; copper(II) sulfate [PMID 19549813]; cyclosporin A [PMID 20106945, 23830897, 25562108]; diazinon [PMID 22964155]; disulfiram [PMID 24690739]; mercury dichloride [PMID 37172713]; paracetamol [PMID 25704631, 29067470, 29246445]; perfluorooctanoic acid [PMID 26879310]; pirinixic acid [PMID 19710929]; pyrrolizidine alkaloid [PMID 26100227]; quercetin [PMID 21632981]; senecionine [PMID 26100227].
AGXT is affected by sodium arsenite [PMID 29301061]; urethane [PMID 28818685]; valproic acid [PMID 29154799, 29501571].
AGXT is in a complex with RORA.